maltoheptaose (Homo sapiens): relations recorded in Recon X
These relations were computed from reaction records, so a cited paper may support only one of the underlying steps.

maltoheptaose is produced from D-fructose [PMID 385176, 890964, 8528071]; D-glucopyranose [PMID 385176, 890964, 8528071]; Maltohexaose [PMID 385176, 890964, 8528071].
maltoheptaose is used to produce D-fructose [PMID 385176, 890964, 8528071]; D-glucopyranose [PMID 385176, 890964, 8528071]; Maltohexaose [PMID 385176, 890964, 8528071].